Regulator: Tocilizumab
Type: antibody
Organism: Homo sapiens
Identifier: DB06273

Targets:
1. Tocilizumab (antibody) down-regulates the activity of IL6R by binding. PMID 32446778